A human disease entry

Genes:
(EDSSPD1) B4GALT7 (beta-1,4-galactosyltransferase 7)
(EDSSPD2) B3GALT6 (beta-1,3-galactosyltransferase 6)
(EDSSPD3) SLC39A13 (solute carrier family 39 member 13)

Pathways:
Glycosaminoglycan biosynthesis - chondroitin sulfate / dermatan sulfate (hsa00532)
Glycosaminoglycan biosynthesis - heparan sulfate / heparin (hsa00534)

Networks:
Glycosaminoglycan biosynthesis (nt06029)

The disease described above: Ehlers-Danlos syndrome, spondylodysplastic type
KEGG disease H02239
Category: Congenital malformation

Ehlers-Danlos syndrome, spondylodysplastic type (EDSSPD) is a rare autosomal recessive connective tissue disorder, caused by biallelic B4GALT7, B3GALT6, and SLC39A13 mutations. The majority of EDSSPD patients presented with short stature, skin hyperextensibility, facial dysmorphisms, peculiar radiological findings, muscle hypotonia and joint laxity.

Parent group:
Ehlers-Danlos syndrome

Subgroups:
Ehlers-Danlos syndrome, progeroid type
Ehlers-Danlos syndrome-like spondylocheiro dysplasia

Classification:
Human diseases in ICD-11 classification > 20 Developmental anomalies > Multiple developmental anomalies or syndromes > LD28  Syndromes with connective tissue involvement as a major feature
Pathway-based classification of diseases > Glycan/glycoprotein metabolism > nt06029  Glycosaminoglycan biosynthesis

Cross-references:
ICD-11: LD28.1Y
MeSH: C536201
OMIM: 130070 615349 612350

References:
Ritelli M et al. Expanding the clinical and mutational spectrum of B4GALT7-spondylodysplastic Ehlers-Danlos syndrome. Orphanet J Rare Dis 12:153 (2017) doi:10.1186/s13023-017-0704-3
Faiyaz-Ul-Haque M et al. A novel missense mutation in the galactosyltransferase-I (B4GALT7) gene in a family exhibiting facioskeletal anomalies and Ehlers-Danlos syndrome resembling the progeroid type. Am J Med Genet A 128A:39-45 (2004) PMID:15211654 [B4GALT7]
Nakajima M et al. Mutations in B3GALT6, which encodes a glycosaminoglycan linker region enzyme, cause a spectrum of skeletal and connective tissue disorders. Am J Hum Genet 92:927-34 (2013) PMID:23664117 [B3GALT6]
Giunta C et al. Spondylocheiro dysplastic form of the Ehlers-Danlos syndrome--an autosomal-recessive entity caused by mutations in the zinc transporter gene SLC39A13. Am J Hum Genet 82:1290-305 (2008) PMID:18513683 [SLC39A13]
